EC 2.4.1.362: alpha-(1->3) branching sucrase

Other names: branching sucrase A; BRS-A
Class: Transferases (EC 2.-.-.-) > Glycosyltransferases (EC 2.4.-.-) > Hexosyltransferases (EC 2.4.1.-)
Reaction catalysed:
- sucrose + a (1->6)-alpha-D-glucan = D-fructose + a (1->6)-alpha-D-glucan containing a (1->3)-alpha-D-glucose branch
Comments:
- The enzyme from Leuconostoc spp. is responsible for producing alpha-(1->3) branches in alpha-(1->6) glucans by transferring the glucose residue from fructose to a 3-hydroxyl group of a glucan.
